Emerging Role of Bile Acids in the Pathogenesis of Inflammatory Bowel Disease
The Emerging Role of Bile Acids in the Pathogenesis of Inflammatory Bowel Disease. John P. Thomas, et al. Front Immunol. 2022;13:829525. PMC8850271, F3

Cell type-specific effects of BAs on immune cell populations relevant to IBD. Mixtures of PBAs (CA/UDCA, CDCA/UDCA or CA/CDA/UDCA) or SBAs (DCA/LCA/3-oxoCA/3-oxoLCA/7-oxoCA/7-oxoCDCA/12-oxoCA/12-oxoDCA or LCA/3-oxo-LCA) have been found to stimulate RORγt+ FOXP3+ Treg cells by acting on the VDR in mice (N.B. In mice, UDCA is considered to be a PBA). IsoalloLCA can stimulate the differentiation of FOXP3+ Treg cells through an epigenetic pathway. 3-oxoLCA and isoLCA inhibit the differentiation of Th17 T cells by acting on the RORγt receptor, whilst LCA inhibits Th1 T cell differentiation through a VDR-dependent mechanism. IsoDCA induces an anti-inflammatory profile in DCs by acting on the FXR, which leads to the promotion of RORγt+ FOXP3+ Treg cells. Similarly, LCA induces an anti-inflammatory phenotype in macrophages by activating TGR5. Purple text - SBAs, Green text - PBAs, Blue arrows - stimulatory interactions, Red arrow - inhibitory interaction, Black arrow - anti-inflammatory effect. PBAs, primary bile acids; SBAs, secondary bile acids; DCA, deoxycholic acid; LCA, lithocholic acid; RORγt, Retinoic acid-related orphan receptor gamma t; VDR, vitamin D receptor; FXR, farnesoid X receptor; TGR5, Takeda G protein-coupled receptor 5.

Possible Homo sapiens genes, matched automatically to the figure's text: CLTA, GUCY2D, PTPRC, VDR, CYP27B1, NELFCD, HLA-DQA2, NR1H4, GPBAR1
